Neuronal AP-3
Type: complex
Organism: Homo sapiens
Identifier: SIGNOR-C445
Members: AP3D1, AP3M2, AP3S2, AP3B2

Targets:
Neuronal AP-3 (complex) up-regulates Melanosome_assembly (phenotype) (indirect). PMID 22203680
Neuronal AP-3 (complex) up-regulates Platelet_dense_granule_formation (phenotype) (indirect). PMID 12019270
Neuronal AP-3 (complex) is a component of AP-3/clathrin vescicle (complex). PMID 23103167